MNXR101791: reaction in the MetaNetX namespace

Reaction: 16 CO2 + 30 NADP(+) + 15 acyl carrier protein + Keto meroacid ACP + 17 H2O = hexacosanoate + 16 carboxyacetyl-[acyl-carrier protein] + 30 NADPH
Not balanced or not checked.
Compounds:
- CO2 (MNXM13; chebi:16526), CO2, charge 0, SMILES O=C=O
- NADP(+) (MNXM5; chebi:58349), C21H25N7O17P3, charge -3, SMILES NC(=O)C1=CC=C[N+]([C@@H]2O[C@H](COP(=O)([O-])OP(=O)([O-])OC[C@H]3O[C@@H](N4C=NC5=C4N=CN=C5N)[C@H](OP(=O)([O-])[O-])[C@@H]3O)[C@@H](O)[C@H]2O)=C1
- acyl carrier protein (named as in the source reaction)
- Keto meroacid ACP (MNXM91621; biggM:kmeroacidACP)
- H2O (WATER; mnx:WATER), H2O, charge 0, SMILES [H]O[H]
- hexacosanoate (MNXM1833; chebi:31013), C26H51O2, charge -1, SMILES CCCCCCCCCCCCCCCCCCCCCCCCCC(=O)[O-]
- carboxyacetyl-[acyl-carrier protein] (MNXM731937; chebi:17330), C3H3O3S*, charge 0, SMILES [*]SC(=O)CC(=O)O
- NADPH (MNXM738702; chebi:57783), C21H26N7O17P3, charge -4, SMILES NC(=O)C1=CN([C@@H]2O[C@H](COP(=O)([O-])OP(=O)([O-])OC[C@H]3O[C@@H](N4C=NC5=C4N=CN=C5N)[C@H](OP(=O)([O-])[O-])[C@@H]3O)[C@@H](O)[C@H]2O)C=CC1

The same reaction in each source database:
- BiGG MYCSacp58: 15 Acyl carrier protein + 16 CO2 CO2 + 17 H2O H2O + 30 Nicotinamide adenine dinucleotide phosphate + Keto meroacid ACP = 47 H+ + 16 Malonyl-[acyl-carrier protein] + 30 Nicotinamide adenine dinucleotide phosphate - reduced + Hexacosanoate  n C260  C26H51O2
